Cadmium Chloride
organism not stated, Comparative Toxicogenomics Database, MeSH D019256

Cadmium Chloride results in increased activity of protein:
- MAPK1, MAPK3 (PMID 9417049)
- CASP3 (PMID 19475715)

Cadmium Chloride results in increased expression of:
- CDKN1A, TP53 (PMID 19475715)
- HMOX1 (PMID 18154739)

Cadmium Chloride results in decreased activity of protein:
- ACHE, GPT (PMID 11281253)

Cadmium Chloride results in increased expression of mRNA:
- CDA (PMID 24643881)
- MT2A (PMID 21883094)

Cadmium Chloride results in decreased expression of:
- BCL2L1 (PMID 19475715)

Cadmium Chloride results in decreased activity of protein mutant form:
- SLC1A2 (PMID 11724778)

Cadmium Chloride results in increased secretion of protein:
- TNF (PMID 7536360)

Interactions in context:
- pifithrin inhibits the reaction [Cadmium Chloride results in decreased expression of BCL2L1] (PMID 19475715)
- CAT protein inhibits the reaction [Cadmium Chloride results in increased abundance of Hydrogen Peroxide] (PMID 21984483)
- CAT protein inhibits the reaction [Cadmium Chloride results in increased expression of HIF1A protein] (PMID 21984483)
- CAT protein inhibits the reaction [Cadmium Chloride results in increased expression of VEGFA mRNA] (PMID 21984483)
- CAT protein inhibits the reaction [Cadmium Chloride results in increased phosphorylation of and results in increased activity of MAPK1 protein] (PMID 21984483)
- CAT protein inhibits the reaction [Cadmium Chloride results in increased phosphorylation of and results in increased activity of MAPK3 protein] (PMID 21984483)
- CAT protein inhibits the reaction [Cadmium Chloride results in increased phosphorylation of and results in increased activity of RPS6KB1 protein] (PMID 21984483)
- CAT protein inhibits the reaction [Cadmium Chloride results in increased phosphorylation of and results in increased activity of SRC protein] (PMID 23376140)
- CAT protein inhibits the reaction [Cadmium Chloride results in increased phosphorylation of and results in increased activity of STAT3 protein] (PMID 23376140)
- MAP2K1 protein mutant form promotes the reaction [Cadmium Chloride results in increased cleavage of CDH2 protein] (PMID 23876460)
- Acetylcysteine inhibits the reaction [Cadmium Chloride results in increased expression of CDKN1A] (PMID 19475715)
- Wortmannin inhibits the reaction [Cadmium Chloride results in increased phosphorylation of EIF4EBP1 protein] (PMID 21195169)
- 2-(2-amino-3-methoxyphenyl)-4H-1-benzopyran-4-one inhibits the reaction [Cadmium Chloride results in increased expression of FOS mRNA] (PMID 9417049)
- HMOX1 mutant form inhibits the reaction [Cadmium Chloride results in increased expression of HMOX1] (PMID 18154739)
- MAPK14 promotes the reaction [MAPK1 results in increased susceptibility to [Methionine deficiency co-treated with Cysteine deficiency co-treated with Cadmium Chloride]] (PMID 11709198)
- MAPK1 results in increased susceptibility to [Methionine deficiency co-treated with Cysteine deficiency co-treated with Cadmium Chloride] (PMID 11709198)
- MAPK8 promotes the reaction [MAPK1 results in increased susceptibility to [Methionine deficiency co-treated with Cysteine deficiency co-treated with Cadmium Chloride]] (PMID 11709198)
- MAPK14 promotes the reaction [MAPK3 results in increased susceptibility to [Methionine deficiency co-treated with Cysteine deficiency co-treated with Cadmium Chloride]] (PMID 11709198)
- MAPK14 results in increased susceptibility to [Methionine deficiency co-treated with Cysteine deficiency co-treated with Cadmium Chloride] (PMID 11709198)
- MAPK3 results in increased susceptibility to [Methionine deficiency co-treated with Cysteine deficiency co-treated with Cadmium Chloride] (PMID 11709198)
- MAPK8 promotes the reaction [MAPK3 results in increased susceptibility to [Methionine deficiency co-treated with Cysteine deficiency co-treated with Cadmium Chloride]] (PMID 11709198)
- MAPK8 results in increased susceptibility to [Methionine deficiency co-treated with Cysteine deficiency co-treated with Cadmium Chloride] (PMID 11709198)
- MT1 protein results in decreased susceptibility to Cadmium Chloride (PMID 22914987)
- PTEN mutant form inhibits the reaction [Cadmium Chloride results in increased expression of MT2A mRNA] (PMID 21883094)
- Cadmium Chloride promotes the reaction [PML protein binds to PML protein] (PMID 20609355)
- 3-Pyridinecarboxylic acid, 1,4-dihydro-2,6-dimethyl-5-nitro-4-(2-(trifluoromethyl)phenyl)-, Methyl ester promotes the reaction [PTH protein results in increased import of Cadmium Chloride] (PMID 1648802)
- Nifedipine inhibits the reaction [3-Pyridinecarboxylic acid, 1,4-dihydro-2,6-dimethyl-5-nitro-4-(2-(trifluoromethyl)phenyl)-, Methyl ester promotes the reaction [PTH protein results in increased import of Cadmium Chloride]] (PMID 1648802)
- PTH protein results in increased import of Cadmium Chloride (PMID 1648802)
- lipopolysaccharide, Escherichia coli O111 B4 promotes the reaction [Cadmium Chloride results in increased secretion of TNF protein] (PMID 7536360)

Effects on cell and tissue processes:
- Acetylcysteine inhibits the reaction [Cadmium Chloride results in increased calcium ion import], in Cerebellum, Neurons, Cells, Cultured (PMID 29100878)
- manganese chloride inhibits the reaction [Cadmium Chloride results in increased calcium ion import], in Cerebellum, Neurons, Cells, Cultured (PMID 29100878)
- Cadmium Chloride results in increased membrane lipid catabolic process (PMID 9928448)
- Melatonin inhibits the reaction [Cadmium Chloride results in increased membrane lipid catabolic process] (PMID 9928448)
- Cadmium Chloride results in decreased phosphatase activity (PMID 2442238)
